Protein complexes predicted from mass spectrometry experiments, hu.MAP 3.0, confidence level 3 of 6 (1 is the highest)
Organism: Homo sapiens
Each line gives the genes, then the name.

USP9Y, ZNF253, FAXC, NIPBL, PGBD2, MAU2 -> Complex 08721.1
RAC2, DOCK1, DOCK3, DOCK4, ELMO1, DOCK2, ELMO3, ELMO2 -> Complex 08722.1
ARHGAP42, GCH1, DCDC2 -> Complex 08723.1
MCRIP1, DDX6, LSM12, NUFIP2, ATXN2L, ATXN2, MCRIP2 -> Complex 08724.1
LILRA1, LILRB2, LILRA3, LILRB1 -> Complex 08725.1
ACTG1, MYO5C, PNMA2 -> Complex 08726.1
WTAP, ZC3H13, METTL3, CBLL2, METTL14 -> Complex 08727.1
TTC3, RNF214, PIK3R4, HPS5 -> Complex 08728.1
NHLH2, CCDC71L -> Complex 08729.1
ZNF423, ZNF521 -> Complex 08730.1
KLK7, MYCBPAP, ST8SIA1 -> Complex 08731.1
SAC3D1, GPIHBP1, PRSS33 -> Complex 08732.1
PIM1, DDX6, PNRC1, DCP1B, ATXN2L, EDC3, MCRIP2, DCP1A -> Complex 08733.1
OGA, DEPDC5, NPRL3, SAMTOR, SZT2, NPRL2, ITFG2, KICS2 -> Complex 08734.1
PHLPP1, USP12, USP46, DMWD, SGO1, WDR48, WDR20 -> Complex 08735.1
FGF2, IL7R, DHRS2, TMEFF1, PRDM10, GMEB2, GMEB1 -> Complex 08736.1
CD27, ASPHD2, SLC25A51, C1GALT1, ADGRE2 -> Complex 08737.1
CDK2AP1, MTA2, MBD3, ERCC6, CHD3, MTA1, CHD4, ZNF423, GATAD2A, ZNF687, ZNF592, HDAC2, ZNF521, MTA3, ZNF219, TRPS1, ZMYND8 -> Complex 08738.1
AHCYL1, PLCD3 -> Complex 08739.1
RADIL, BRF2, HCST -> Complex 08740.1
RTCA, IDS, PPIB, MESD, PCSK9 -> Complex 08741.1
KIF14, CCDC89, CEP44 -> Complex 08742.1
PITPNM1, ZFPL1, VAPB, OSBP, DOP1A, TTC39B, RASSF3, SLC22A15, ACBD4, USP33, OSBP2, OSBPL10, PITPNM3, PITPNM2, OSBPL6, OSBPL3, TMEM38B, ARHGEF12, VAPA -> Complex 08743.1
HIP1, PIK3C2A, GAK, SEC16A, STAMBP, CLTA, CLTB, NUMB, CLTCL1, DAB2, CLTC, PICALM, CLINT1, DENND1A, STAMBPL1, ZNF106, WNK1, C10orf88, BMP2K, GTSE1 -> Complex 08744.1
RNPS1, NFKBIL1, ACIN1 -> Complex 08745.1
SAFB2, SAFB, PPHLN1 -> Complex 08746.1
WIPF3, ASAP2, WIPF1, NCK2, NCK1, TNK2, CBLB, NHS, PIK3AP1, WIPF2, ARAP1, DOK1, SEMA6A, TNIK -> Complex 08747.1
MKRN3, GSPT2 -> Complex 08748.1
TECPR2, VPS41, VPS8, TGFBRAP1, VPS33A, VPS39, VPS16, VPS11, VPS18 -> Complex 08749.1
ATP5MG, ATP5F1B, ACKR3, ATP5F1A, ATP5F1D, ATP5PO, ATP5MC3, ATP5MF, ATP5F1E, ZFYVE27, SLC43A3, ATP5MK -> Complex 08750.1
ATP6V0A1, ABCG2 -> Complex 08751.1
HSCB, PRRC1, CFAP263 -> Complex 08752.1
PLA2G10, TDP2, G6PD, SPIDR, ZSWIM7, LMF2 -> Complex 08753.1
MCCD1, PDSS1, FMC1 -> Complex 08754.1
SH3BP5, RAB25, RAB11A, RAB11B, WDR44, RAB11FIP1, RAB11FIP2 -> Complex 08755.1
AKIRIN2, ARHGEF18 -> Complex 08756.1
RCN1, PTRH1, PRSS50 -> Complex 08757.1
ANKRD26, CEP164 -> Complex 08758.1
MYH8, MYH2 -> Complex 08759.1
SPIN4, SPIN3, YRDC, SPIN2B, SPINDOC, SPIN1 -> Complex 08760.1
